7-(N,N-dipropylamino)-5,6,7,8-tetrahydronaphtho(2,3-b)dihydro-2,3-furan
Homo sapiens, Comparative Toxicogenomics Database, MeSH C090812

Interactions in context:
- 7-(N,N-dipropylamino)-5,6,7,8-tetrahydronaphtho(2,3-b)dihydro-2,3-furan binds to and results in decreased activity of DRD2 protein (PMID 10728880)
- 7-(N,N-dipropylamino)-5,6,7,8-tetrahydronaphtho(2,3-b)dihydro-2,3-furan binds to and results in increased activity of DRD2 protein (PMID 10683862)
- 7-(N,N-dipropylamino)-5,6,7,8-tetrahydronaphtho(2,3-b)dihydro-2,3-furan binds to and results in decreased activity of DRD3 protein (PMID 10728880)
- 7-(N,N-dipropylamino)-5,6,7,8-tetrahydronaphtho(2,3-b)dihydro-2,3-furan binds to and results in increased activity of DRD3 protein (PMID 10683862)
- nafadotride inhibits the reaction [7-(N,N-dipropylamino)-5,6,7,8-tetrahydronaphtho(2,3-b)dihydro-2,3-furan binds to and results in increased activity of DRD3 protein] (PMID 10683862)
